# GLUK1-GLUK4 glutamate ionotropic kainate-type receptor complex
Organism: Homo sapiens
Complex Portal accession: CPX-8629
Also called: GRIK1/4 receptor complex; GluK1/K4 receptor complex; KAR receptor complex; Glutamate receptor complex
Assembly: Heterotetramer

An ionotropic glutamate receptor which localizes either post-synaptically to drive synaptic depolarization or pre-synaptically to regulate neurotransmitter release. Belonging to the kainate-type glutamate receptors (KARs) sub-family, GluKs are ligand-gated cation channels activated by the neurotransmitter l-glutamate. GluKs play complex roles in neural development and CNS function.

Properties: Binding to L-glutamate results in a conformational change which leads to the opening of the cation channel. This causes the conversion of a chemical signal into an electrical impulse and an influx of calcium and sodium ions, leading to membrane depolarization. The receptor then desensitizes rapidly and enters a transient inactive state, characterized by the presence of the bound agonist. GLUK4 is an obligate heterotetramer which requires GluKs 1-3 to reach the neuronal surface. GLUK1-GLUK4 tetramers may form in stoichiometric combinations of 2:2 or 3:1.

Gene Ontology: kainate selective glutamate receptor complex (GO:0032983); glutamatergic synapse (GO:0098978); glutamate receptor signaling pathway (GO:0007215); glutamate binding (GO:0016595); kainate selective glutamate receptor activity (GO:0015277)

Components:
GRIK1 (Glutamate receptor ionotropic, kainate 1, UniProt P39086), 3 copies
GRIK4 (Glutamate receptor ionotropic, kainate 4, UniProt Q16099), 2 copies

Evidence: biological system reconstruction evidence based on paralogy evidence used in manual assertion (ECO:0005546)
References: PMID 34706237